Organism: Homo sapiens

Steps (the source gives no order):

Reaction 1: SLC36A1-mediated uptake of glycine, proline, and alanine
Inputs: H+ [extracellular region] + ligands of SLC36A1 [extracellular region]
Outputs: ligands of SLC36A1 [cytosol] + H+ [cytosol]
Enzyme or catalyst: SLC36A1 [plasma membrane], amino acid transmembrane transporter activity
SLC36A1 (PAT1), associated with the plasma membrane, mediates the uptake of glycine, alanine, and proline coupled to the uptake of a proton. Northern blotting experiments indicate gene expression principally in the intestine (Chen et al. 2003).
Where:
  ligands of SLC36A1 = any of Gly, L-Pro, L-Ala
  Gly = glycine zwitterion
  L-Pro = L-proline zwitterion
  L-Ala = L-alanine zwitterion
References, PMID: 12527723
Follows, from another pathway: SLC1A4-mediated exchange of extracellular alanine for cytosolic serine, threonine, or cysteine

Reaction 2: SLC36A2 cotransports Gly, L-Pro with H+ from extracellular region to cytosol
Inputs: Gly, L-Pro [extracellular region] + H+ [extracellular region]
Outputs: Gly, L-Pro [cytosol] + H+ [cytosol]
Enzyme or catalyst: SLC36A2 [plasma membrane], amino acid transmembrane transporter activity
SLC36A2 (PAT2), associated with the plasma membrane, has been shown in a limited set of tests in vitro to mediate the uptake of glycine and proline coupled to the uptake of a proton (Boll et al. 2003). PAT2 is most abundantly expressed in kidney and muscle.
Where:
  Gly, L-Pro = any of Gly, L-Pro
References, PMID: 12809675

Participating genes (2): SLC36A1, SLC36A2

Name of the pathway: Proton-coupled neutral amino acid transporters
Reactome R-HSA-428559

Part of: SLC-mediated transport of amino acids

The human SLC36A gene family encodes four proton-coupled neutral amino acid transporters, PAT1-4. PAT1 and 2 mediate electroneutral symport of protons and small neutral amino acids like glycine, alanine and proline. PAT3 and 4 are orphans with unknown function (Boll M et al, 2004).
References, PMID: 12748860